Aminoacyl-tRNA biosynthesis in an organism that the file does not name
Subsystem of Published model mus_musculus, a genome-scale metabolic model of an organism that the file does not name. It holds 35 reactions.
The model file names no subsystems; reactions are grouped by the subsystem or pathway that their identifiers have in BiGG, VMH, KEGG or MetaCyc, so a group may be only a fragment of its pathway.

1. L-Tyrosine:tRNA(Tyr) ligase (AMP-forming) (R02918)
   ATP + L-Tyrosine → Pyrophosphate + AMP + L-Tyrosyl-tRNA(Tyr)  (cytosol)

2. L-Tyrosine:tRNA(Tyr) ligase (AMP-forming) (R02918_mt)
   ATP_mt + L-Tyrosine_mt + tRNA(Tyr)_mt → Pyrophosphate_mt + AMP_mt + L-Tyrosyl-tRNA(Tyr)_mt  (mitochondria)

3. L-Alanine:tRNA(Ala) ligase (AMP-forming) (R03038)
   ATP + L-Alanine → Pyrophosphate + AMP + L-Alanyl-tRNA  (cytosol)

4. L-Alanine:tRNA(Ala) ligase (AMP-forming) (R03038_mt)
   ATP_mt + L-Alanine_mt + tRNA(Ala)_mt → Pyrophosphate_mt + AMP_mt + L-Alanyl-tRNA_mt  (mitochondria)

5. L-Arginine:tRNA(Arg) ligase (AMP-forming) (R03646)
   ATP + L-Arginine → Pyrophosphate + AMP + L-Arginyl-tRNA(Arg)  (cytosol)

6. L-Arginine:tRNA(Arg) ligase (AMP-forming) (R03646_mt)
   ATP_mt + L-Arginine_mt + tRNA(Arg)_mt → Pyrophosphate_mt + AMP_mt + L-Arginyl-tRNA(Arg)_mt  (mitochondria)

7. L-Aspartate:tRNAAsp ligase (AMP-forming) (R03647)
   ATP + L-Aspartate → Pyrophosphate + AMP + L-Aspartyl-tRNA(Asn)  (cytosol)

8. L-Aspartate:tRNAAsp ligase (AMP-forming) (R03647_mt)
   ATP_mt + L-Aspartate_mt + tRNA(Asn)_mt → Pyrophosphate_mt + AMP_mt + L-Aspartyl-tRNA(Asn)_mt  (mitochondria)

9. Asp-tRNA(Asn):L-glutamine amido-ligase (ADP-forming) (R04212_mt)
   ATP_mt + L-Glutamine_mt + L-Aspartyl-tRNA(Asn)_mt → ADP_mt + Orthophosphate_mt + L-Glutamate_mt + L-Asparaginyl-tRNA(Asn)_mt  (mitochondria)

10. L-Glutamate:tRNA(Gln) ligase (AMP-forming) (R03651_mt)
   ATP_mt + L-Glutamate_mt + tRNA(Gln)_mt → Pyrophosphate_mt + AMP_mt + L-Glutamyl-tRNA(Gln)_mt  (mitochondria)

11. Glu-tRNA(Gln):L-glutamine amido-ligase(ADP-forming) (R03905_mt)
   ATP_mt + L-Glutamine_mt + L-Glutamyl-tRNA(Gln)_mt → ADP_mt + Orthophosphate_mt + L-Glutamate_mt + Glutaminyl-tRNA_mt  (mitochondria)

12. L-Asparagine:tRNA(Asn) ligase (AMP-forming) (R03648)
   ATP + L-Asparagine → Pyrophosphate + AMP + L-Asparaginyl-tRNA(Asn)  (cytosol)

13. L-Cysteine:tRNA(Cys) ligase (AMP-forming) (R03650)
   ATP + L-Cysteine → Pyrophosphate + AMP + L-Cysteinyl-tRNA(Cys)  (cytosol)

14. L-Glutamate:tRNA(Gln) ligase (AMP-forming) (R03651)
   ATP + L-Glutamate → Pyrophosphate + AMP + L-Glutamyl-tRNA(Gln)  (cytosol)

15. L-Glutamine:tRNA(Gln) ligase (AMP-forming) (R03652)
   ATP + L-Glutamine → Pyrophosphate + AMP + Glutaminyl-tRNA  (cytosol)

16. Glycine:tRNA(Gly) ligase (AMP-forming) (R03654)
   ATP + Glycine → Pyrophosphate + AMP + Glycyl-tRNA(Gly)  (cytosol)

17. L-Histidine:tRNA(His) ligase (AMP-forming) (R03655)
   ATP + L-Histidine → Pyrophosphate + AMP + L-Histidyl-tRNA(His)  (cytosol)

18. L-Histidine:tRNA(His) ligase (AMP-forming) (R03655_mt)
   ATP_mt + L-Histidine_mt + tRNA(His)_mt → Pyrophosphate_mt + AMP_mt + L-Histidyl-tRNA(His)_mt  (mitochondria)

19. L-Isoleucine:tRNA(Ile) ligase (AMP-forming) (R03656)
   ATP + L-Isoleucine → Pyrophosphate + AMP + L-Isoleucyl-tRNA(Ile)  (cytosol)

20. L-Isoleucine:tRNA(Ile) ligase (AMP-forming) (R03656_mt)
   ATP_mt + L-Isoleucine_mt + tRNA(Ile)_mt → Pyrophosphate_mt + AMP_mt + L-Isoleucyl-tRNA(Ile)_mt  (mitochondria)

21. L-Leucine:tRNA(Leu) ligase (AMP-forming) (R03657_mt)
   ATP_mt + L-Leucine_mt + tRNA(Leu)_mt → Pyrophosphate_mt + AMP_mt + L-Leucyl-tRNA_mt  (mitochondria)

22. L-Leucine:tRNA(Leu) ligase (AMP-forming) (R03657)
   ATP + L-Leucine → Pyrophosphate + AMP + L-Leucyl-tRNA  (cytosol)

23. L-Lysine:tRNALys ligase (AMP-forming) (R03658)
   ATP + L-Lysine → Pyrophosphate + AMP + L-Lysyl-tRNA  (cytosol)

24. L-Methionine:tRNAMet ligase (AMP-forming) (R03659_mt)
   ATP_mt + L-Methionine_mt + tRNA(Met)_mt → Pyrophosphate_mt + AMP_mt + L-Methionyl-tRNA_mt  (mitochondria)

25. L-Methionine:tRNAMet ligase (AMP-forming) (R03659)
   ATP + L-Methionine → Pyrophosphate + AMP + L-Methionyl-tRNA  (cytosol)

26. L-Phenylalanine:tRNA(Ala) ligase (AMP-forming) (R03660)
   ATP + L-Phenylalanine → Pyrophosphate + AMP + L-Phenylalanyl-tRNA(Phe)  (cytosol)

27. L-Phenylalanine:tRNA(Ala) ligase (AMP-forming) (R03660_mt)
   ATP_mt + L-Phenylalanine_mt + tRNA(Phe)_mt → Pyrophosphate_mt + AMP_mt + L-Phenylalanyl-tRNA(Phe)_mt  (mitochondria)

28. L-Proline:tRNA(Pro) ligase (AMP-forming) (R03661)
   ATP + L-Proline → Pyrophosphate + AMP + L-Prolyl-tRNA(Pro)  (cytosol)

29. L-Serine:tRNA(Ser) ligase (AMP-forming) (R03662)
   ATP + L-Serine → Pyrophosphate + AMP + L-Seryl-tRNA(Ser)  (cytosol)

30. L-Serine:tRNA(Ser) ligase (AMP-forming) (R03662_mt)
   ATP_mt + L-Serine_mt + tRNA(Ser)_mt → Pyrophosphate_mt + AMP_mt + L-Seryl-tRNA(Ser)_mt  (mitochondria)

31. L-Threonine:tRNA(Thr) ligase (AMP-forming) (R03663)
   ATP + L-Threonine → Pyrophosphate + AMP + L-Threonyl-tRNA(Thr)  (cytosol)

32. L-Tryptophan -tRNA(Trp) ligase (AMP-forming) (R03664)
   ATP + L-Tryptophan → Pyrophosphate + AMP + L-Tryptophanyl-tRNA(Trp)  (cytosol)

33. L-Valine:tRNAVal ligase (AMP-forming) (R03665)
   ATP + L-Valine → Pyrophosphate + AMP + L-Valyl-tRNA(Val)  (cytosol)

34. L-Aspartate:tRNA(Asp) ligase (AMP-forming) (R05577)
   ATP + L-Aspartate → Pyrophosphate + AMP + L-Aspartyl-tRNA(Asp)  (cytosol)

35. L-Aspartate:tRNA(Asp) ligase (AMP-forming) (R05577_mt)
   ATP_mt + L-Aspartate_mt + tRNA(Asp)_mt → Pyrophosphate_mt + AMP_mt + L-Aspartyl-tRNA(Asp)_mt  (mitochondria)